2310061I04Rik (MGI:MGI:1916912)
GO-CAM causal activity model. Organism: Mus musculus.

Annotated activities:
- 2310061I04Rik has no recorded molecular function [GO_REF:0000015]
- 2310061I04Rik has no recorded biological process [GO_REF:0000015]
Other statements:
- 2310061I04Rik (located in mitochondrion) [PMID 18614015]